SynGO synapse annotation of Grm1
Organism: Mus musculus
Type: Gene Ontology causal activity model
Rationale: The data in this paper describe how activation of group I mGluRs (mGluR1 and 5) with DHPG mediates an increase in Ca2+ (measured with Fluo-3) accompanied with an inward current (measure with whole-cell pact clamp) in hippocampal CA1 neurons. These effects were blocked by adding a specific mGluR1 antagonist, but not with a specific mGluR5 antagonist.. Experimental description: from M&M: "Electrophysiological recording from rat hippocampal slices. Preparation of hippocampal slices was performed as described previously (Marino et al., 1998). Young rats [Sprague Dawley, age postnatal day (P) P15-P20] were anesthetized deeply with isoflurane and decapitated. "

Annotated activities:
1. G protein-coupled neurotransmitter receptor activity, enabled by Grm1 [genetically encoded fluorescent electrophysiology assay, patch-clamp recording, pharmacological assay: PMID 11487615]
   occurs in: Schaffer collateral - CA1 synapse [PMID 11487615]
2. G protein-coupled neurotransmitter receptor activity, enabled by Grm1 [genetically encoded fluorescent electrophysiology assay, patch-clamp recording, pharmacological assay: PMID 11487615]
   occurs in: glutamatergic synapse (part of hippocampal formation) [PMID 11487615]

Gene products: Grm1